Compound: Mycothione
KEGG compound C11502

## Properties
- Formula: C34H58N4O24S2
- Exact mass: 970.2882
- Mol weight: 970.9667

## Reactions
- 2 Mycothiol + NAD+ <=> Mycothione + NADH + H+ (R05715, EC 1.8.1.15)
- 2 Mycothiol + NADP+ <=> Mycothione + NADPH + H+ (R05716, EC 1.8.1.15)

## Comment
- Same as: G11175

## Cross-references
- PubChem: 13672
- ChEBI: 16086
- NIKKAJI: J2.024.060A
